Reaction: acetyl-CoA (MNXM1104266) + 1H-imidazole (MNXM1364499) = N-acetylimidazole (MNXM4712) + CoA (MNXM727276)
Mass and charge balanced.

The same reaction in each source database:
- KEGG: Acetyl-CoA + Imidazole <=> CoA + N-Acetylimidazole
- MetaCyc: 1H-imidazole + acetyl-CoA = N-acetylimidazole + coenzyme A
- Rhea: 1H-imidazole + acetyl-CoA = N-acetylimidazole + CoA
- ModelSEED: Acetyl-CoA + Imidazole = CoA + H+ + N-Acetylimidazole

Names: acetyl-CoA:imidazole N-acetyltransferase; Acetyl-CoA:imidazole N-acetyltransferase; R03621; imidazole N-acetyltransferase; imidazole acetylase; imidazole acetyltransferase
EC numbers: 2.3.1.2 (imidazole N-acetyltransferase)
Source identifiers: KEGG R03621, MetaCyc IMIDAZOLE-N-ACETYLTRANSFERASE-RXN, Rhea 15813, ModelSEED rxn02585
MetaNetX MNXR148272
